A compound

## Properties
  Formula: C16H19O8SR

## Classification
  Lipids > FA  Fatty acyls > FA07 Fatty esters > FA0706 Fatty acyl ACPs

This compound is 3,5,7,11,13,15-Heptaoxo-9-hydroxy-hexadecanoyl-[acp].
KEGG compound C12357

## Cross-references
  PubChem: 582747
  ChEBI: 31092
